MNXR202559: reaction in the MetaNetX namespace

Reaction: NADH + H(+) + methylamine + 2-methylpropanal = N-methyl-2-methylpropanamine + NAD(+) + H2O
Mass and charge balanced.
Compounds:
- NADH (MNXM10; chebi:57945), C21H27N7O14P2, charge -2, SMILES NC(=O)C1=CN([C@@H]2O[C@H](COP(=O)([O-])OP(=O)([O-])OC[C@H]3O[C@@H](N4C=NC5=C4N=CN=C5N)[C@H](O)[C@@H]3O)[C@@H](O)[C@H]2O)C=CC1
- H(+) (MNXM1; mnx:PROTON), H, charge 1, SMILES [H+]
- methylamine (MNXM255; chebi:59338), CH6N, charge 1, SMILES [H]C([H])([H])[N+]([H])([H])[H]
- 2-methylpropanal (MNXM5189; chebi:48943), C4H8O, charge 0, SMILES CC(C)C=O
- N-methyl-2-methylpropanamine (MNXM1379578; chebi:195481), C5H14N, charge 1, SMILES C[NH2+]CC(C)C
- NAD(+) (MNXM8; chebi:57540), C21H26N7O14P2, charge -1, SMILES NC(=O)C1=CC=C[N+]([C@@H]2O[C@H](COP(=O)([O-])OP(=O)([O-])OC[C@H]3O[C@@H](N4C=NC5=C4N=CN=C5N)[C@H](O)[C@@H]3O)[C@@H](O)[C@H]2O)=C1
- H2O (WATER; mnx:WATER), H2O, charge 0, SMILES [H]O[H]

The same reaction in each source database:
- Rhea 76951: N-methyl-2-methylpropanamine + NAD(+) + H2O = 2-methylpropanal + methylamine + NADH + H(+)
